PDCD11 (programmed cell death 11)
Signalling relations curated in SPIKE. Organism: Homo sapiens.

Interacts with: NFKB1 (Y2H) [PMID 14624448, 17145710]; S100A8 (IP) [PMID 16169070]; RELA (Y2H) [PMID 14624448, 17145710]